Relations of Homo sapiens NOXA1 in PhosphoSitePlus, through Pathway Commons

NOXA1 has its phosphorylation controlled by MAPK1 [PMID 20110267]; MAPK14 [PMID 20110267, 23186163, 23312004, 24719451, 27251275]; MAPK3 [PMID 20110267]; PRKACA [PMID 17913709, 20110267]; PRKCA [PMID 17913709, 20110267]; SRC [PMID 20943948].